Organism: Marinomonas sp. (strain MWYL1)

Sub-pathway: menaquinol from 1,4-dihydroxy-2-naphthoate
Step 2 of 2: Ubiquinone/menaquinone biosynthesis C-methyltransferase UbiE, gene ubiE (Mmwyl1_0746), UniProt A6VTA1, EC 2.1.1.163, 2.1.1.201
  a 2-demethylmenaquinol + S-adenosyl-L-methionine = a menaquinol + S-adenosyl-L-homocysteine + H(+) [RHEA:42640]
  a 2-methoxy-6-(all-trans-polyprenyl)benzene-1,4-diol + S-adenosyl-L-methionine = a 5-methoxy-2-methyl-3-(all-trans-polyprenyl)benzene-1,4-diol + S-adenosyl-L-homocysteine + H(+) [RHEA:28286]
  Evidence for the pathway: by sequence model

Pathway: menaquinone biosynthesis (quinol/quinone metabolism) in Marinomonas sp. (strain MWYL1).
